hsa-miR-6849-3p
Homo sapiens, miRTarBase

Content: experimentally tested microRNA to target interactions; genes are those of the organism named

Weak evidence from HITS-CLIP, PMID 19536157 (44):
DNAAF9, WWC2, ELOVL7, CRCP, MTMR1, ZNRF1, DGCR6L, BTN3A2, AGPAT4, MYO5C, RANBP6, DTX1, RNF125, USF3, PPP1R16B, YTHDC1, MRGPRF, GAB2, SNRPD3, MGAT5B, NUDT18, TOM1, SH3D19, SAPCD2, ZBTB16,
TERF1, SHE, MRPS16, PIANP, MOB3A, PCYT1A, HRNR, TMEFF2, ZNF394, NUDT16, TTLL11, COA4, TMPRSS11BNL, ZNF333, TOP2B, MTRF1L, RRP8, APC2, SSTR3

Weak evidence from HITS-CLIP, PMID 21572407 (1):
- LAYN (layilin)

Weak evidence from HITS-CLIP, PMID 23313552 (121):
- AGMAT (agmatinase (putative))
- CHRFAM7A (CHRNA7 (exons 5-10) and FAM7A (exons A-E) fusion)
- OTUD3 (OTU deubiquitinase 3)
- DDX19B (DEAD-box helicase 19B)
- ENAH (ENAH actin regulator)
- ZNF329 (zinc finger protein 329)
- KLF2 (KLF transcription factor 2)
- DCUN1D5 (defective in cullin neddylation 1 domain containing 5)
- GGCX (gamma-glutamyl carboxylase)
- RPS19 (ribosomal protein S19)
- BZW1 (basic leucine zipper and W2 domains 1)
- RBM12B (RNA binding motif protein 12B)
- ALG10B (ALG10 alpha-1,2-glucosyltransferase B)
- CRNKL1 (crooked neck pre-mRNA splicing factor 1)
- SGTB (small glutamine rich tetratricopeptide repeat co-chaperone beta)
- NUP205 (nucleoporin 205)
- IFNLR1 (interferon lambda receptor 1)
- SRXN1 (sulfiredoxin 1)
- DOCK7 (dedicator of cytokinesis 7)
- NEK4 (NIMA related kinase 4)
- DAND5 (DAN domain BMP antagonist family member 5)
- MYO10 (myosin X)
- ARSB (arylsulfatase B)
- STK4 (serine/threonine kinase 4)
- GLUL (glutamate-ammonia ligase)
- UBE2B (ubiquitin conjugating enzyme E2 B)
- PLGLB2 (plasminogen like B2)
- GGA2 (golgi associated, gamma adaptin ear containing, ARF binding protein 2)
- FPR1 (formyl peptide receptor 1)
- CLCC1 (chloride channel CLIC like 1)
- MICA (MHC class I polypeptide-related sequence A)
- ZNF264 (zinc finger protein 264)
- NUDT7 (nudix hydrolase 7)
- CCL5 (C-C motif chemokine ligand 5)
- TVP23C (trans-golgi network vesicle protein 23 homolog C)
- TRIM45 (tripartite motif containing 45)
- MCTS1 (MCTS1 re-initiation and release factor)
- UBE2D3 (ubiquitin conjugating enzyme E2 D3)
- AHCY (adenosylhomocysteinase)
- TIPIN (TIMELESS interacting protein)
- ATG9A (autophagy related 9A)
- SCIMP (SLP adaptor and CSK interacting membrane protein)
- C3orf70 (chromosome 3 open reading frame 70)
- SLC35A3 (solute carrier family 35 member A3)
- ATL2 (atlastin GTPase 2)
- CFAP97D1 (CFAP97 domain containing 1)
- EXOSC2 (exosome component 2)
- SCAMP4 (secretory carrier membrane protein 4)
- NOA1 (nitric oxide associated 1)
- FAHD1 (FAH domain containing oxaloacetate decarboxylase 1)
- LHX4 (LIM homeobox 4)
- PAPOLG (poly(A) polymerase gamma)
- LAX1 (lymphocyte transmembrane adaptor 1)
- H2AC11 (H2A clustered histone 11)
- C5AR2 (complement C5a receptor 2)
- STEEP1 (STING1 ER exit protein 1)
- ORC6 (origin recognition complex subunit 6)
- CTSS (cathepsin S)
- CPT1A (carnitine palmitoyltransferase 1A)
- MAST3 (microtubule associated serine/threonine kinase 3)
- ALDH1B1 (aldehyde dehydrogenase 1 family member B1)
- GLG1 (golgi glycoprotein 1)
- RDH13 (retinol dehydrogenase 13)
- MRO (maestro)
- ZNF442 (zinc finger protein 442)
- ELP3 (elongator acetyltransferase complex subunit 3)
- AMD1 (adenosylmethionine decarboxylase 1)
- SIX4 (SIX homeobox 4)
- MRPS21 (mitochondrial ribosomal protein S21)
- NARF (nuclear prelamin A recognition factor)
- UBXN2A (UBX domain protein 2A)
- MMP17 (matrix metallopeptidase 17)
- FYTTD1 (forty-two-three domain containing 1)
- MTFMT (mitochondrial methionyl-tRNA formyltransferase)
- PLGLB1 (plasminogen like B1)
- QPCTL (glutaminyl-peptide cyclotransferase like)
- MCF2L2 (MCF.2 cell line derived transforming sequence-like 2)
- HERPUD2 (HERPUD family member 2)
- IRAK1BP1 (interleukin 1 receptor associated kinase 1 binding protein 1)
- ACOT13 (acyl-CoA thioesterase 13)
- GLP2R (glucagon like peptide 2 receptor)
- KIF5B (kinesin family member 5B)
- HMX3 (H6 family homeobox 3)
- DNA2 (DNA replication helicase/nuclease 2)
- FOSL2 (FOS like 2, AP-1 transcription factor subunit)
- TBXA2R (thromboxane A2 receptor)
- PHAX (phosphorylated adaptor for RNA export)
- CBS (cystathionine beta-synthase)
- LYZ (lysozyme)
- PPIL4 (peptidylprolyl isomerase like 4)
- TMEM127 (transmembrane protein 127)
- LUZP2 (leucine zipper protein 2)
- HPSE (heparanase)
- USP6NL (USP6 N-terminal like)
- CHST6 (carbohydrate sulfotransferase 6)
- PNPO (pyridoxamine 5'-phosphate oxidase)
- MRPS30 (mitochondrial ribosomal protein S30)
- PPIL6 (peptidylprolyl isomerase like 6)
- ZNF383 (zinc finger protein 383)
- TUFT1 (tuftelin 1)
- CCSER2 (coiled-coil serine rich protein 2)
- CCDC80 (coiled-coil domain containing 80)
- TPGS1 (tubulin polyglutamylase complex subunit 1)
- SCARF1 (scavenger receptor class F member 1)
- KLHL26 (kelch like family member 26)
- TK1 (thymidine kinase 1)
- PCDHB11 (protocadherin beta 11)
- SH3BP5 (SH3 domain binding protein 5)
- AP3B2 (adaptor related protein complex 3 subunit beta 2)
- DCTN6 (dynactin subunit 6)
- PGPEP1 (pyroglutamyl-peptidase I)
- CDC73 (cell division cycle 73)
- MRPL12 (mitochondrial ribosomal protein L12)
- WDR77 (WD repeat domain 77)
- MOB1B (MOB kinase activator 1B)
- TMEM184C (transmembrane protein 184C)
- CCDC198 (coiled-coil domain containing 198)
- GINM1 (glycosylated integral membrane protein 1)
- RTL8C (retrotransposon Gag like 8C)
- NLRP9 (NLR family pyrin domain containing 9)
- FAM234B (family with sequence similarity 234 member B)

Weak evidence from HITS-CLIP, PMID 23706177 (21):
A1BG, CA5B, CA6, DNAJC28, EIF4EBP1, LIX1L, MDM2, MED28, MIGA1, NF2, PSMD9, RAB11FIP1, RBM28, RPL12, SLC33A1, SUSD5, TIMM10B, TMCO1, TRMO, XIAP, ZNF292

Weak evidence from HITS-CLIP, PMID 23824327 (169):
TMEM65, BLOC1S5, SNRNP48, CCT4, MBD3, KCNMB1, NOL9, RNASEH2B, BSND, SH2B3, GREB1, ZNF556, COX18, CASTOR2, TIMM10, CXCR2, TTC39A, KLLN, LILRA2, SF3A1, TMEM145, SAMD15, SFT2D2, CDC14B, CHMP1B,
ACOX1, GOSR1, ANKRD36, RAPGEF1, HYCC2, NT5DC3, REEP3, ZNF273, NDUFC2, CYP1A2, BBS5, UGGT1, ZNF234, SFR1, CHAF1B, ZNF486, LINC02872, LIN9, MYPN, TTC28, MCUR1, ABHD17B, NEK9, ANKRD52, SLC16A4,
SEC63, NIBAN1, ZBTB8B, SRPK2, ZNF652, TAF13, TXNL1, SLC25A16, XKR4, NRXN3, POLQ, TRAPPC2, DEFB105A, OTUD7B, HACE1, TSPYL1, PRSS21, ACOT2, H2BC15, SLCO5A1, DHTKD1, OR51E2, ZC3H12B, SLC1A1, AGTRAP,
ZNF878, HSPA6, TMX4, ATP1B4, RNF115, VGLL3, ATG2A, CD209, SIGLEC11, POU2F3, MCMDC2, GRIN2B, RBM22, SNRPD1, SIGLEC9, CACNG8, SLFN12L, CASS4, DEFB105B, KIF5A, SYT11, SRCAP, AP1M1, KNSTRN, ACACB,
GABRA4, SLC11A2, EIF4EBP2, POLA2, DNAL1, ZNF610, PTGES3L, SLC35E2A, ANKRD42, NUP42, VPS8, CCNG1, RPL27A, WNK1, PNRC1, TRIM16L, MMAB, TBC1D15, TNRC6B, HSD17B12, FUS, ABI2, EHD4, BRCC3, LRRC15,
GK5, NDUFB5, AVPR1A, OLFML2A, RAD51, PDCL3, LYPLA1, USP1, HAUS3, TBC1D24, ELOVL6, SLC25A2, SYVN1, GPR75, FAXC, DUOX2, HASPIN, AHSA2P, VEGFC, MCCC2, MYLK3, SNTG1, TIMM29, ENTPD1, KLHDC8A,
ACAP2, CRKL, FUT1, SC5D, ALG14, ANKFY1, CDK2, PRR11, PREX2, YIPF4, TMED4, H2AC12, SRPX2, NADSYN1, PAPLN, ZNF286A, RNF135, CLMP, RELA

Weak evidence from HITS-CLIP, PMID 24906430 (8):
ABCF3, ZNF543, SPRYD4, REXO2, GMPR, ANGPT4, LANCL3, TANGO2

Weak evidence from HITS-CLIP, PMID 27418678 (13):
- ABCB7 (ATP binding cassette subfamily B member 7)
- AFF3 (ALF transcription elongation factor 3)
- FHL2 (four and a half LIM domains 2)
- HSBP1 (heat shock factor binding protein 1)
- KLHL11 (kelch like family member 11)
- OR7D2 (olfactory receptor family 7 subfamily D member 2)
- PLXNA3 (plexin A3)
- SFN (stratifin)
- SSBP2 (single stranded DNA binding protein 2)
- TRMT2B (tRNA methyltransferase 2B)
- UBC (ubiquitin C)
- ZFP69B (ZFP69 zinc finger protein B)
- ZNF730 (zinc finger protein 730)

Weak evidence from HITS-CLIP, PMID 28735896 (2):
ECE1, ITPA

Weak evidence from PAR-CLIP, PMID 20371350 (7):
FEM1A, KLHL28, RADIL, SLFN11, ZNF277, ZNF670, ZNF695

Weak evidence from PAR-CLIP, PMID 21572407 (68):
ESF1, ZBTB44, UTP6, TOR1AIP1, CEP104, APOC3, SSTR2, ZNF417, PDE12, MYO1C, ZC3HAV1, RPS15A, SLC24A4, ZNF589, HS3ST1, TAF11, F2RL2, NPY4R, AEN, ZNF43, MRPS10, TFDP2, GABPB1, WDR12, PTK6,
SSH3, ZNF460, ALOX15, TMPPE, XRCC2, TBCCD1, SLC35E1, ZNF75A, PEX2, LETM1, EMC7, ZNF331, ARHGAP11A, ZNF766, CXCL10, PARP2, WDR13, ORC1, TMA16, LIMD1, SMARCA5, RAB3D, SYNJ2BP, PON1, GTF2B,
PIGR, EIF3H, SERPING1, DNAH10OS, AKR7A2, PTGR3, C3, SMU1, SSH2, VWA7, ERCC1, EMC1, POLR3K, PRRG4, KLHL27, SLC71A3P, ATP8B3, TIMM8A

Weak evidence from PAR-CLIP, PMID 22012620 (10):
SLC12A7, RBM23, APOBEC3D, EXOC6B, PRMT7, GIMAP6, GJD2, CALN1, N4BP1, DGAT1

Weak evidence from PAR-CLIP, PMID 22100165 (1):
SMCR8

Weak evidence from PAR-CLIP, PMID 22291592 (6):
EBI3 GINS2 ITPRIPL2 SRGAP2 TMEM119 TXNDC16

Weak evidence from PAR-CLIP, PMID 23446348 (48):
ZNF44, EBNA1BP2, DMKN, LAMP2, CSRNP3, MIOX, ATCAY, HMX2, MARVELD2, ZNF563, HSPA4L, STAMBPL1, UBE2G2, ZNF514, USP9X, MEAK7, AP3S2, SLC28A1, KPNA4, TRIM58, COX19, CEP97, DNAAF10, TFPI, SNX22,
PAICS, MAGI3, URGCP, BCKDK, ARPIN-AP3S2, FIG4, C18orf32, PLA2G2C, RAP2B, ZNF354B, COX6B1, AOPEP, COMTD1, ZNF665, UGDH, INKA2, PRR12, TIMELESS, TMT1A, CRLF3, CALR, S1PR2, SLC1A5

Weak evidence from PAR-CLIP, PMID 23592263 (38):
AGBL5, AGXT, AVL9, BAMBI, BMP3, DGS2, DOCK11, DUSP2, FLYWCH2, GNL3L, HES7, HEXA, IKZF3, JOSD1, LAMTOR3, LYRM4, MAG, MAPK1, MAPKAPK5, MRPS17, MSMO1, NFIC, NR3C1, NUDT19, NUFIP2,
OSBPL2, PPM1F, PTCD3, RPL22L1, S1PR3, SH3PXD2A, SIRAL2, SLC9A7, STMP1, TMEM170A, TMEM170B, TMEM239, ZNF101

Weak evidence from PAR-CLIP, PMID 23708386 (2):
- PAQR7 (progestin and adipoQ receptor family member 7)
- RELT (RELT TNF receptor)

Weak evidence from PAR-CLIP, PMID 24398324 (1):
HSPA1B

Weak evidence from PAR-CLIP, PMID 26701625 (31):
ACTG1, ADD1, AHCYL2, ATG12, B4GALNT1, CCNB1, CHST1, ENPP1, FAM53C, FZR1, GM2A, HIF1AN, KMT2D, METTL2B, MON2, MTX3, NIBAN2, ODAPH, PANK3, PCNP, PSMG4, RNF187, SEPHS1, SLC37A2, SMIM15,
STK10, TIRAP, TMEM120B, UBALD2, ZNF317, ZNF835

Weak evidence from PAR-CLIP, PMID 27292025 (140):
- ADA2 (adenosine deaminase 2)
- AGAP9 (ArfGAP with GTPase domain, ankyrin repeat and PH domain 9)
- AIG1 (androgen induced 1)
- ANKMY1 (ankyrin repeat and MYND domain containing 1)
- AP1G1 (adaptor related protein complex 1 subunit gamma 1)
- APOL6 (apolipoprotein L6)
- AQP6 (aquaporin 6)
- ARFGEF1 (ARF guanine nucleotide exchange factor 1)
- ARL5A (ARF like GTPase 5A)
- ATIC (5-aminoimidazole-4-carboxamide ribonucleotide formyltransferase/IMP cyclohydrolase)
- ATP6V0A2 (ATPase H+ transporting V0 subunit a2)
- BROX (BRO1 domain and CAAX motif containing)
- BTLA (B and T lymphocyte associated)
- C1GALT1C1 (C1GALT1 specific chaperone 1)
- C6orf141 (chromosome 6 open reading frame 141)
- CC2D1B (coiled-coil and C2 domain containing 1B)
- CCDC8 (coiled-coil domain containing 8 subunit of 3M complex)
- CCL16 (C-C motif chemokine ligand 16)
- CCNT1 (cyclin T1)
- CD180 (CD180 molecule)
- CD300LD (CD300 molecule like family member d)
- CD300LG (CD300 molecule like family member g)
- CD3D (CD3 delta subunit of T-cell receptor complex)
- CDCP1 (CUB domain containing protein 1)
- CELF1 (CUGBP Elav-like family member 1)
- CENPA (centromere protein A)
- CENPI (centromere protein I)
- CGNL1 (cingulin like 1)
- CLPB (ClpB family mitochondrial disaggregase)
- COLGALT1 (collagen beta(1-O)galactosyltransferase 1)
- CRPPA (CDP-L-ribitol pyrophosphorylase A)
- CTH (cystathionine gamma-lyase)
- CYP4F3 (cytochrome P450 family 4 subfamily F member 3)
- DDX52 (DExD-box helicase 52)
- DFFB (DNA fragmentation factor subunit beta)
- DNAJC22 (DnaJ heat shock protein family (Hsp40) member C22)
- ELAPOR1 (endosome-lysosome associated apoptosis and autophagy regulator 1)
- EPCIP-AS1 (EPCIP antisense RNA 1)
- ESCO1 (establishment of sister chromatid cohesion N-acetyltransferase 1)
- EVC (EvC ciliary complex subunit 1)
- FAM117B (family with sequence similarity 117 member B)
- FBXL3 (F-box and leucine rich repeat protein 3)
- FBXO47 (F-box protein 47)
- FCRL2 (Fc receptor like 2)
- FKBP5 (FKBP prolyl isomerase 5)
- FOXJ3 (forkhead box J3)
- FOXL2NB (FOXL2 neighbor)
- FOXRED2 (FAD dependent oxidoreductase domain containing 2)
- GAN (gigaxonin)
- GATA6 (GATA binding protein 6)
- GLB1L3 (galactosidase beta 1 like 3)
- GON7 (GON7 subunit of KEOPS complex)
- GRSF1 (G-rich RNA sequence binding factor 1)
- HACD2 (3-hydroxyacyl-CoA dehydratase 2)
- HERPUD1 (homocysteine inducible ER protein with ubiquitin like domain 1)
- HOGA1 (4-hydroxy-2-oxoglutarate aldolase 1)
- HTR5A-AS1 (HTR5A antisense RNA 1)
- IFT54 (intraflagellar transport 54)
- IL17RB (interleukin 17 receptor B)
- IMP4 (IMP U3 small nucleolar ribonucleoprotein 4)
- IMPACT (impact RWD domain protein)
- KIF18B (kinesin family member 18B)
- KLF10 (KLF transcription factor 10)
- LPIN3 (lipin 3)
- LSM4 (LSM4 homolog, U6 small nuclear RNA and mRNA degradation associated)
- LY6K (lymphocyte antigen 6 family member K)
- LZIC (leucine zipper and CTNNBIP1 domain containing)
- MED29 (mediator complex subunit 29)
- MRM3 (mitochondrial rRNA methyltransferase 3)
- NCBP3 (nuclear cap binding subunit 3)
- NECAB3 (N-terminal EF-hand calcium binding protein 3)
- NLRC3 (NLR family CARD domain containing 3)
- NME1-NME2 (NME1-NME2 readthrough)
- NR2F6 (nuclear receptor subfamily 2 group F member 6)
- OCIAD2 (OCIA domain containing 2)
- OCLN (occludin)
- ORC2 (origin recognition complex subunit 2)
- OTULIN (OTU deubiquitinase with linear linkage specificity)
- PADI4 (peptidyl arginine deiminase 4)
- PDF (peptide deformylase, mitochondrial)
- PDK3 (pyruvate dehydrogenase kinase 3)
- PGAP1 (post-GPI attachment to proteins inositol deacylase 1)
- PLEKHG2 (pleckstrin homology and RhoGEF domain containing G2)
- POLI (DNA polymerase iota)
- PRECSIT (p53 regulated carcinoma associated Stat3 activating long intergenic non-protein coding transcript)
- PRND (prion like protein doppel)
- PROSER2 (proline and serine rich 2)
- PRXL2C (peroxiredoxin like 2C)
- PSD4 (pleckstrin and Sec7 domain containing 4)
- PTCD2 (pentatricopeptide repeat domain 2)
- PTGIS (prostaglandin I2 synthase)
- PTPRB (protein tyrosine phosphatase receptor type B)
- PXMP4 (peroxisomal membrane protein 4)
- QPCT (glutaminyl-peptide cyclotransferase)
- RAB22A (RAB22A, member RAS oncogene family)
- RAB5B (RAB5B, member RAS oncogene family)
- RABGAP1 (RAB GTPase activating protein 1)
- RASSF2 (Ras association domain family member 2)
- RASSF9 (Ras association domain family member 9)
- RBM43 (RNA binding motif protein 43)
- REEP4 (receptor accessory protein 4)
- RGS9BP (regulator of G protein signaling 9 binding protein)
- RHPN2 (rhophilin Rho GTPase binding protein 2)
- RMDN1 (regulator of microtubule dynamics 1)
- RPL23 (ribosomal protein L23)
- RPL7L1 (ribosomal protein L7 like 1)
- SACK1F (scaffolding CK1 anchoring protein F)
- SALL4 (spalt like transcription factor 4)
- SASH1 (SAM and SH3 domain containing 1)
- SHOC2 (SHOC2 leucine rich repeat scaffold protein)
- SLC48A1 (solute carrier family 48 member 1)
- SNIP1 (Smad nuclear interacting protein 1)
- SP140L (SP140 like nuclear body protein)
- SPC24 (SPC24 component of NDC80 kinetochore complex)
- SPNS3 (SPNS lysolipid transporter 3, sphingosine-1-phosphate (putative))
- SRSF7 (serine and arginine rich splicing factor 7)
- STEAP2 (STEAP2 metalloreductase)
- STK32A (serine/threonine kinase 32A)
- TCEA3 (transcription elongation factor A3)
- TERF2 (telomeric repeat binding factor 2)
- THOC5 (THO complex subunit 5)
- TLCD2 (TLC domain containing 2)
- TMEM154 (transmembrane protein 154)
- TMEM169 (transmembrane protein 169)
- TNPO1 (transportin 1)
- TRNP1 (TMF1 regulated nuclear protein 1)
- TRPV1 (transient receptor potential cation channel subfamily V member 1)
- TSPEAR-AS2 (TSPEAR antisense RNA 2)
- VHL (von Hippel-Lindau tumor suppressor)
- VHLL (VHL like)
- VPS53 (VPS53 subunit of GARP complex)
- WDR76 (WD repeat domain 76)
- WT1 (WT1 transcription factor)
- ZBTB8A (zinc finger and BTB domain containing 8A)
- ZKSCAN7 (zinc finger with KRAB and SCAN domains 7)
- ZMAT2 (zinc finger matrin-type 2)
- ZNF157 (zinc finger protein 157)
- ZNF641 (zinc finger protein 641)
- ZNF716 (zinc finger protein 716)
- ZNF844 (zinc finger protein 844)
